YDR248C (SGD:S000002656)
Organism: Saccharomyces cerevisiae S288C
Type: Gene Ontology causal activity model

Annotated activities:
- YDR248C has gluconokinase activity [direct assay: PMID 26279678]
- YDR248C has no recorded biological process [no data found: GO_REF:0000015]
Other statements:
- YDR248C (located in cytoplasm) [high throughput direct assay: PMID 14562095]
- YDR248C (located in fungal-type vacuole) [high throughput direct assay: PMID 26928762]